Curated chemical-gene interactions, Comparative Toxicogenomics Database
Organism: Danio rerio

The compound results in decreased expression of mRNA:
- gpx8, sod2 (PMID 23684558)

The compound results in increased expression of mRNA:
- hmox1a, nfe2l2a (PMID 23684558)

Effects on cell and tissue processes:
- [the compound affects larval development] which affects axis specification, in Body Regions (PMID 29094189)
- the compound affects chemosensory behavior, in Embryo, Nonmammalian (PMID 29094189)
- the compound affects embryo development, in Embryo, Nonmammalian (PMID 29094189)
- the compound affects larval development, in Body Regions (PMID 29094189)
- [the compound affects larval development] which affects thigmotaxis, in Body Regions (PMID 29094189)
- the compound affects optomotor response, in Embryo, Nonmammalian (PMID 29094189)

Compound: 9,10-phenanthrenequinone (MeSH C005399)
